B4GALT4: pathway-derived functional interactions
Reactome functional interaction network. Organism: Homo sapiens.

- B4GALT4 acts on [catalysis] ACAN, FMOD, KERA, LUM, OGN, OMD, PRELP.